A human disease entry

Genes:
- WASF1 (WASP family member 1)

Pathways:
- Cadherin signaling (hsa04519)

Networks:
- Cadherin signaling (nt06549)

This disease is Neurodevelopmental disorder with absent language and variable seizures.
KEGG disease H03010
Category: Congenital malformation

Neurodevelopmental disorder with absent language and variable seizures (NEDALVS) is caused by de novo variants in WAS protein family member 1 (WASF1), which encodes WAVE1. WAVE1 is a component of the WAVE complex and functions as a mediator between Rac-GTPase and actin to promote actin polymerization. Functional studies have demonstrated that these mutations can lead to defects in actin remodeling.

Classification:
- Human diseases in ICD-11 classification > 20 Developmental anomalies > LD90  Conditions with disorders of intellectual development as a relevant clinical feature
- Pathway-based classification of diseases > Cellular processes > nt06549  Cadherin signaling

Cross-references:
- ICD-11: LD90.Y
- OMIM: 618707

References:
- Ito Y et al. De Novo Truncating Mutations in WASF1 Cause Intellectual Disability with Seizures. Am J Hum Genet 103:144-153 (2018) doi:10.1016/j.ajhg.2018.06.001
